MRGPRX1
Class: G protein-coupled receptor
Family: Class A Orphans with emerging pharmacology
Genes: human MRGPRX1

Ligands:
- Endogenous: bovine adrenal medulla peptide 8-22 [PENK] (agonist, full agonist, selective; pEC50 5.3-7.8; human; PMID 15163697, 11850634, 23396314)
- Endogenous: bovine adrenal medulla peptide 8-22 [PENK] (agonist, full agonist; pKi 7.7; human; PMID 11850634)
- Endogenous: bovine adrenal medulla peptide 8-22 [PENK] (agonist, full agonist; pKd 8.0; human; PMID 11850634)
- Approved drug: chloroquine (agonist; pEC50 3.5; human; PMID 20004959)
- GPR15L [GPR15LG] (agonist; pEC50 4.7; human; PMID 35704588)
- compound 16 [PMID: 31498617] (agonist; pEC50 7.3; human; PMID 31498617)
- mM1_034_F21W_Y27F (agonist; pEC50 7.4; human)